pentabromophenol
organism not stated, Comparative Toxicogenomics Database, MeSH C098189

Pentabromophenol affects the localization of protein:
- TGFBR2 (PMID 28230093)
